# Recurrent depression
Organism: Homo sapiens
Source: DisGeNet, disease

Members (9):
1. DRD1, DRD2, DRD3, S100B, SLC5A7, SLC6A2, SLC6A4, TH, TOR1A